Relations of Homo sapiens SRRD in Comparative Toxicogenomics Database, through Pathway Commons
Pathway Commons computed the links between genes from records about chemicals. Many just mean that two genes share a chemical or a treatment in the cited papers.

SRRD is affected by CGP 52608 [PMID 28238834]; Resveratrol [PMID 23557933]; atrazine [PMID 22378314]; cylindrospermopsin [PMID 24921660]; dicrotophos [PMID 28302478]; temozolomide [PMID 31758290]; tert-butyl hydroperoxide [PMID 15336504]; valproic acid [PMID 25979313, 29154799].
SRRD is in a complex with RORA.